Caption: Schematic pathway for the synthesis of p-coumaroyl anthranilate in Escherichia coli
Paper: Synthesis of avenanthramides using engineered Escherichia coli. Su Jin Lee, et al. Microb Cell Fact. 2018;17:46. PMC5863376, F1
Pathway figure: Schematic pathway for the synthesis of p-coumaroyl anthranilate in Escherichia coli
